S-methyl-L-methionine cycle

Source: MetaCyc pathway diagram

Processes:
1. met + SAM => SAH + S-methyl-L-methionine
   catalysed by: methionine S-methyltransferase / selenomethionine Se-methyltransferase; methionine S-methyltransferase
2. L-homocysteine + S-methyl-L-methionine => H+ + 2 met
   catalysed by: AT3G22740; S-methylmethionine homocysteine methyltransferase; homocysteine methyltransferase (inhibited by met); AT3g25900 (inhibited by met); selenocysteine methyltransferase / homocysteine S-methyltransferase (inhibited by met); MmuM; AT3g63250

Identifier: PWY-5441
